1-O-hexadecyl-2-acetyl-sn-glycerol + (9Z)-octadecenoyl-CoA = 1-O-hexadecyl-2-acetyl-3-(9Z)-octadecenoyl-sn-glycerol + CoA
Rhea reaction RHEA:41019

Participants:
- 1-O-hexadecyl-2-acetyl-sn-glycerol [1-O-palmityl-2-acetyl-sn-glycerol]: CHEBI:75936; formula C21H42O4, charge 0; SMILES CCCCCCCCCCCCCCCCOC[C@H](CO)OC(C)=O
- (9Z)-octadecenoyl-CoA [oleoyl-CoA(4−)]: CHEBI:57387; formula C39H64N7O17P3S, charge -4; SMILES CCCCCCCC/C=C\CCCCCCCC(=O)SCCNC(=O)CCNC(=O)[C@H](O)C(C)(C)COP(=O)([O-])OP(=O)([O-])OC[C@H]1O[C@@H](n2cnc3c(N)ncnc32)[C@H](O)[C@@H]1OP(=O)([O-])[O-]
- 1-O-hexadecyl-2-acetyl-3-(9Z)-octadecenoyl-sn-glycerol [1-palmityl-2-acetyl-3-oleoyl-sn-glycerol]: CHEBI:76055; formula C39H74O5, charge 0; SMILES CCCCCCCC/C=C\CCCCCCCC(=O)OC[C@@H](COCCCCCCCCCCCCCCCC)OC(C)=O
- CoA [coenzyme A(4−)]: CHEBI:57287; formula C21H32N7O16P3S, charge -4; SMILES CC(C)(COP(=O)([O-])OP(=O)([O-])OC[C@H]1O[C@@H](n2cnc3c(N)ncnc32)[C@H](O)[C@@H]1OP(=O)([O-])[O-])[C@@H](O)C(=O)NCCC(=O)NCCS
Reaction SMILES (left to right): CCCCCCCCCCCCCCCCOC[C@H](CO)OC(C)=O.CCCCCCCC/C=C\CCCCCCCC(=O)SCCNC(=O)CCNC(=O)[C@H](O)C(C)(C)COP(=O)([O-])OP(=O)([O-])OC[C@H]1O[C@@H](N2C=NC3=C2N=CN=C3N)[C@H](O)[C@@H]1OP(=O)([O-])[O-]>>CCCCCCCC/C=C\CCCCCCCC(=O)OC[C@@H](COCCCCCCCCCCCCCCCC)OC(C)=O.CC(C)(COP(=O)([O-])OP(=O)([O-])OC[C@H]1O[C@@H](N2C=NC3=C2N=CN=C3N)[C@H](O)[C@@H]1OP(=O)([O-])[O-])[C@@H](O)C(=O)NCCC(=O)NCCS
Status: approved, chemically balanced.

Literature: PMID:3422635
